# Agap11-AP3 complex

Organism: Mus musculus
Source: CORUM
Purification: coimmunoprecipitation
Reference: PMID 12967569

Subunits (5):
- Agap1 (ArfGAP with GTPase domain, ankyrin repeat and PH domain 1): Arf-GAP with GTPase, ANK repeat and PH domain-containing protein 1 
- Ap3b1 (adaptor-related protein complex 3, beta 1 subunit): AP-3 complex subunit beta-1
- Ap3m1 (adaptor-related protein complex 3, mu 1 subunit): AP-3 complex subunit mu-1 
- Ap3m2 (adaptor-related protein complex 3, mu 2 subunit): AP-3 complex subunit mu-2 
- Ap3s2 (adaptor-related protein complex 3, sigma 2 subunit): AP-3 complex subunit sigma-2 

Functions: vesicle-mediated transport; endosome
